Possible Homo sapiens genes, matched automatically to the figure's text: GLE1, GAL, GALE, GLC1P

Caption: A) The S. enterica serovar Typhimurium O-antigen is shown diagrammatically and in more detail in B), along with pathways of synthesis of the sugars in its trimer repeat unit (shown in square brackets) (reviewed by ()). Genes, in which mutants slowed P22 infection as measured by the Tn5 experiment, are indicated in blue at the bonds these enzymes catalyze. Genes in which mutation had no significant effects on P22 infection are indicated in black text, and highlighted with a red dashed box. Genes for which mutants were not assayed because the gene is essential or near essential for survival of the host in rich media are indicated in gray. LPS synthesis proceeds generally from right to left in the figure; Wzy/Rfc protein adds tetrasaccharide units to the growing O-antigen chain; RfbP protein adds the first galactose of the trisaccharide repeat to bactoprenol and RfaL transfers the O-antigen chain from there to LPS core-lipid A. Abbreviations are as follows: Glc, glucose; Rha, rhamnose; GlcNAc, N-acetylglucosamine; Man, mannose; OAc, O-acetyl; Hep, heptose; Gal, galactose; KDO, 2-keto-3-deoxyoctulosonic acid; P, phosphate, PEtN, phosphoethanolamine.
Paper: Genes affecting progression of bacteriophage P22 infection in Salmonella identified by transposon and single gene deletion screens. Kaitlynne Bohm, et al. Mol Microbiol. ;108(3):288-305. PMC5912970, F2
Pathway figure: Genes affecting progression of bacteriophage P22 infection in Salmonella identified by transposon and single gene deletion screens
